Organism: Bacillus subtilis 168
Source: SubtiWiki

Genes in order:
1. ymaF
2. miaA (BSU_17330): tRNA isopentenylpyrophosphate transferase
3. hfq (BSU_17340): RNA chaperone

Operon: ymaF to hfq operon
